iIT341: Glycerolipid Synthesis
Organism: Helicobacter pylori 26695
13 reactions and 9 genes.

1. DAGK HP
   1,2-Diacylglycerol Hp specific + ATP -> ADP + H+ + Phosphatidic acid Hp specific  (cytosol)
   Genes: HP0700
   MetaNetX MNXR97110

2. DASYN HP, EC 2.7.7.41
   CTP + H+ + Phosphatidic acid Hp specific <-> CDP-Diacylglycerol Hp specific + Diphosphate  (cytosol)
   Genes: HP0215
   MetaNetX MNXR97169

3. CDAPPA HP, EC 3.6.1.26
   CDP-Diacylglycerol Hp specific + H2O -> CMP + 2 H+ + Phosphatidic acid Hp specific  (cytosol)
   Genes: HP0871
   MetaNetX MNXR96510

4. PGSA HP, EC 2.7.8.5
   CDP-Diacylglycerol Hp specific + Glycerol 3-phosphate <-> CMP + H+ + Phosphatidylglycerol phosphate Hp specific  (cytosol)
   Genes: HP1016
   MetaNetX MNXR102604

5. PGPP HP, EC 3.1.3.27
   H2O + Phosphatidylglycerol phosphate Hp specific -> Phosphatidylglycerol Hp specific + Phosphate  (cytosol)
   Genes: HP0737
   MetaNetX MNXR102582

6. CLPNS HP
   2 Phosphatidylglycerol Hp specific <-> Cardiolipin (Hpylori) + Glycerol  (cytosol)
   MetaNetX MNXR96791

7. Glycerol kinase, EC 2.7.1.30
   ATP + Glycerol -> ADP + Glycerol 3-phosphate + H+  (cytosol)
   Rhea 21644, 21645; KEGG R00847; MetaNetX MNXR100348

8. Glycerol 3 phosphate dehydrogenase  NAD, EC 1.1.1.8, 1.1.1.94
   Dihydroxyacetone phosphate + H+ + NADH <-> Glycerol 3-phosphate + NAD+  (cytosol)
   Genes: gpsA [HP0961]
   Rhea 11092, 11093; KEGG R00842; MetaNetX MNXR99876

9. Glycerol-3-phosphate dehydrogenase (NADP), EC 1.1.1.94
   Glycerol 3-phosphate + NADP+ <-> Dihydroxyacetone phosphate + H+ + NADPH  (cytosol)
   Genes: gpsA [HP0961]
   Rhea 11096, 11099; KEGG R00844; MetaNetX MNXR99877

10. PASYN HP
   19 carbon cyclopropane-ACP + Glycerol 3-phosphate + Myristoyl-ACP (n-C14:0ACP) -> 2 Acyl carrier protein + Phosphatidic acid Hp specific  (cytosol)
   Genes: HP1348
   MetaNetX MNXR102384

11. PSSA HP, EC 2.7.8.8
   CDP-Diacylglycerol Hp specific + L-Serine <-> CMP + H+ + Phosphatidylserine Hp specific  (cytosol)
   Genes: HP1071
   MetaNetX MNXR103308

12. PSD HP, EC 4.1.1.65
   H+ + Phosphatidylserine Hp specific -> CO2 + Phosphatidylethanolamine Hp specific  (cytosol)
   Genes: HP1357
   MetaNetX MNXR103238

13. PEPT HP
   CMP + H+ + Phosphatidylethanolamine Hp specific <-> 1,2-Diacylglycerol Hp specific + CDPethanolamine  (cytosol)
   MetaNetX MNXR102492